MNXR205947: reaction in the MetaNetX namespace

Reaction: L-leucine (MNXM1106761) + L-arginine (MNXM739527) + L-tryptophan (MNXM741553) = Leucyl-Tryptophanyl-Arginine (MNXM1560660) + 2 H2O (WATER)
Mass and charge balanced.

The same reaction in each source database:
- VMH LEUTRPARGr: 2 Water + Leucyl-Tryptophanyl-Arginine => L-arginine + L-leucine + L-tryptophan
